Pathway figure: Biosynthetic and signal transduction pathways of auxin
Paper: Integrating Transcriptomics and Metabolomics to Comprehensively Analyze Phytohormone Regulatory Mechanisms in Rhododendron chrysanthum Pall. Under UV-B Radiation. Wang Yu, et al. Int J Mol Sci. 2025 Feb;26(4). PMC11855671, F5
Automatic matches of the figure's words to Homo sapiens gene names (unchecked): DDC

Caption: Biosynthetic and signal transduction pathways of auxin. TAA1, tryptophan aminotransferase; CYP71A13, indoleacetaldoxime dehydratase; ALDH, aldehyde dehydrogenase; amiE, amidase; AUX/IAA, auxin-responsive protein IAA; AFR, auxin response factor. The heat map shows the expression profile of DEGs. Green represents down-regulation and red represents up-regulation. This point indicates the change in compound content in R. chrysanthum under UV-B radiation, with red dots being up-regulated and green dots being down-regulated
